Organism: Escherichia coli K-12
Cofactors: FAD, Magnesium, Thiamine pyrophosphate
EC: 1.2.5.1
Copies in the complex: 4

## Function
Involved in magnesium ion binding. Pyruvate + ferricytochrome b1 + H(2)O = acetate + CO(2) + ferrocytochrome b1.

## Reactions catalysed
2 Pyruvic acid + 2 Water => Carbon dioxide + Acetic acid + Hydrogen Ion + Electron

Enzyme or complex: pyruvate oxidase (Pyruvate dehydrogenase [cytochrome], poxB, UniProt P07003)